chalcone synthase
KEGG ortholog K00660
Symbol: CHS
EC: 2.3.1.74

[Reactions catalysed]
- p-Coumaroyl-CoA + 3 Malonyl-CoA <=> Naringenin chalcone + 4 CoA + 3 CO2 (R01613)
- p-Coumaroyl-CoA + 3 Malonyl-CoA + NADPH + H+ <=> Isoliquiritigenin + 4 CoA + 3 CO2 + NADP+ + H2O (R06568)
- Cinnamoyl-CoA + 3 Malonyl-CoA <=> Pinocembrin chalcone + 4 CoA + 3 CO2 (R07987)
- Caffeoyl-CoA + 3 Malonyl-CoA <=> Eriodictyol chalcone + 4 CoA + 3 CO2 (R07988)
- Feruloyl-CoA + 3 Malonyl-CoA <=> Homoeriodictyol chalcone + 4 CoA + 3 CO2 (R07989)
- Dihydro-4-coumaroyl-CoA + 3 Malonyl-CoA <=> Phloretin + 4 CoA + 3 CO2 (R12117)
- 1-Methylpyrrolinium + 2 Malonyl-CoA + H2O <=> 4-(1-Methyl-2-pyrrolidinyl)-3-oxobutanoate + 2 CoA + 2 CO2 + H+ (R12915)

[Pathways]
- Flavonoid biosynthesis (map00941)
- Metabolic pathways (map01100)
- Biosynthesis of secondary metabolites (map01110)
- Circadian rhythm - plant (map04712)

[Modules]
- Flavanone biosynthesis, phenylalanine => naringenin (M00137)
- Flavanone biosynthesis, p-coumaroyl-CoA => liquiritigenin (M00940)

[Functional classification]
- KEGG Orthology (KO) > Brite Hierarchies > Protein families: metabolism > Polyketide biosynthesis proteins
- Enzymes > 2. Transferases > 2.3  Acyltransferases > 2.3.1  Transferring groups other than aminoacyl groups > 2.3.1.74  chalcone synthase
- Polyketide biosynthesis proteins > Polyketide synthase (PKS) > Type III PKS > Plant type

[Genes in model organisms]
- Arabidopsis thaliana (thale cress): TT4
- Oryza sativa japonica (Japanese rice): CHS2, CHS

[Cross-references]
- GO: 0016210

[References]
- Feinbaum RL and Ausubel FM. Transcriptional regulation of the Arabidopsis thaliana chalcone synthase gene. Mol Cell Biol 8:1985-92 (1988) PMID:3386631
